# C1b-C1y:O2b+*+*-*+C1y+C1z:C2b-C2x; C2b-C1y:*-C1y:C1b+C2c-C1x+C1z; C2c-C1z:*-C1y:C1a+C1a+C2b-C1a+C1a+C1y
KEGG reaction class RC00641 (atom-type changes at the reaction centre, the different atoms and the matched atoms)

## Substrate-product pairs
* Geranylgeranyl diphosphate / Casbene
* trans,trans-Farnesyl diphosphate / Bicyclogermacrene

## Reactions
* Geranylgeranyl diphosphate <=> Casbene + Diphosphate (R02064)
* trans,trans-Farnesyl diphosphate <=> Bicyclogermacrene + Diphosphate (R09900)

## Pathways
* Diterpenoid biosynthesis (rn00904)
* Metabolic pathways (rn01100)
* Biosynthesis of secondary metabolites (rn01110)

## Orthologs
* casbene synthase [EC:4.2.3.8] (K12929)
